Curated chemical-gene interactions, Comparative Toxicogenomics Database (part 4 of 13)
Organism: Mus musculus

- [Dietary Fats co-treated with the compound] results in decreased expression of FGF21 mRNA (PMID 30129056)
- [Dietary Fats co-treated with the compound] results in increased expression of and results in increased secretion of FGF21 protein (PMID 29988851)
- FGF21 protein affects the susceptibility to the compound (PMID 23499715)
- Glucagon analog promotes the reaction [[Dietary Fats co-treated with the compound] results in increased expression of and results in increased secretion of FGF21 protein] (PMID 29988851)
- nuciferine inhibits the reaction [[Dietary Fats co-treated with the compound] results in decreased expression of FGF21 mRNA] (PMID 30129056)
- [the compound co-treated with Dietary Fats] results in increased expression of FGF21 mRNA (PMID 29127188)
- [Dietary Fats co-treated with the compound] results in increased expression of FIS1 mRNA (PMID 33812996)
- the compound promotes the reaction [bisphenol A results in decreased expression of FKBP1B mRNA] (PMID 29935216)
- the compound promotes the reaction [octylphenol results in decreased expression of FKBP1B mRNA] (PMID 29935216)
- [the compound co-treated with Dietary Fats co-treated with Diethylhexyl Phthalate] results in increased expression of FLACC1 mRNA (PMID 33484791)
- [AM6545 co-treated with Perindopril] inhibits the reaction [the compound results in increased expression of FN1 mRNA] (PMID 30184259)
- AM6545 inhibits the reaction [the compound results in increased expression of FN1 mRNA] (PMID 30184259)
- AM6545 inhibits the reaction [the compound results in increased expression of FN1 protein] (PMID 30184259)
- Dichloroacetic Acid inhibits the reaction [the compound results in increased expression of FN1 protein] (PMID 39922521)
- [Dietary Fats co-treated with the compound] results in increased expression of FN1 protein (PMID 34310909)
- [fatostatin co-treated with the compound] results in increased expression of FN1 mRNA (PMID 29420703)
- [fatostatin co-treated with the compound] results in increased expression of FN1 protein (PMID 29420703)
- HDAC3 protein affects the reaction [[the compound co-treated with Dietary Fats] results in increased expression of FN1 protein] (PMID 27292126)
- [Huang Qi co-treated with Coptidis rhizoma extract co-treated with Aconitic Acid co-treated with Centella asiatica extract] inhibits the reaction [[the compound co-treated with NG-Nitroarginine Methyl Ester] results in increased expression of FN1 protein] (PMID 38282657)
- KLF15 gene mutant form promotes the reaction [[Dietary Fats co-treated with the compound] results in increased expression of FN1 protein] (PMID 34310909)
- Oxamic Acid inhibits the reaction [the compound results in increased expression of FN1 protein] (PMID 39922521)
- Perindopril inhibits the reaction [the compound results in increased expression of FN1 mRNA] (PMID 30184259)
- Perindopril inhibits the reaction [the compound results in increased expression of FN1 protein] (PMID 30184259)
- [the compound co-treated with Dietary Fats] results in increased expression of FN1 protein (PMID 27292126)
- [the compound co-treated with NG-Nitroarginine Methyl Ester] results in increased expression of FN1 protein (PMID 38282657)
- [the compound co-treated with Diethylhexyl Phthalate] results in decreased expression of FNDC5 mRNA (PMID 31606821)
- formononetin inhibits the reaction [the compound results in increased expression of FOS mRNA] (PMID 35315182)
- formononetin inhibits the reaction [the compound results in increased expression of FOS protein] (PMID 35315182)
- Diethylhexyl Phthalate inhibits the reaction [[the compound co-treated with Dietary Fats] results in decreased expression of FOSB mRNA] (PMID 33484791)
- [the compound co-treated with Dietary Fats] results in decreased expression of FOSB mRNA (PMID 33484791)
- Resveratrol inhibits the reaction [the compound results in increased acetylation of FOXO1 protein] (PMID 24889822)
- Sodium Selenite promotes the reaction [[the compound co-treated with Dietary Fats] results in decreased phosphorylation of FOXO1 protein] (PMID 26522834)
- [the compound co-treated with Dietary Fats] results in decreased phosphorylation of FOXO1 protein (PMID 26522834)
- Sildenafil Citrate inhibits the reaction [the compound results in decreased expression of FSHB protein] (PMID 30365938)
- vitexin inhibits the reaction [the compound results in decreased expression of FSHB protein] (PMID 30365938)
- [Dietary Fats co-treated with the compound] results in increased expression of FTH1 protein (PMID 38483099)
- omaveloxolone analog promotes the reaction [[the compound co-treated with Dietary Fats] results in increased expression of FTH1 mRNA] (PMID 32410268)
- omaveloxolone promotes the reaction [[the compound co-treated with Dietary Fats] results in increased expression of FTH1 mRNA] (PMID 32410268)
- [the compound co-treated with Dietary Fats] results in increased expression of FTH1 mRNA (PMID 32410268)
- [Dietary Fats co-treated with the compound] results in increased expression of FTL1 protein (PMID 38483099)
- [the compound co-treated with Diethylhexyl Phthalate] results in increased expression of FXYD4 mRNA (PMID 31606821)
- [1-Deoxynojirimycin co-treated with Polysaccharides] inhibits the reaction [[Dietary Fats co-treated with the compound] results in increased expression of G6PC1 protein] (PMID 25446853)
- Acrylamide inhibits the reaction [the compound results in increased expression of G6PC1 mRNA] (PMID 34896238)
- [Dietary Fats co-treated with the compound] results in decreased activity of G6PC1 protein (PMID 27769711)
- [Dietary Fats co-treated with the compound] results in increased expression of G6PC1 protein (PMID 25446853)
- esculetin promotes the reaction [[Dietary Fats co-treated with the compound] results in decreased activity of G6PC1 protein] (PMID 27769711)
- Sodium Selenite promotes the reaction [[the compound co-treated with Dietary Fats] results in increased expression of G6PC1 mRNA] (PMID 26522834)
- [the compound co-treated with Dietary Fats] results in increased expression of G6PC1 mRNA (PMID 26522834)
- Diethylhexyl Phthalate promotes the reaction [[the compound co-treated with Dietary Fats] results in decreased activity of G6PD protein] (PMID 33484791)
- [the compound co-treated with Dietary Fats] results in decreased activity of G6PD protein (PMID 33484791)
- [the compound co-treated with Dietary Fats co-treated with Diethylhexyl Phthalate] results in increased expression of GABRA4 mRNA (PMID 33484791)
- Diethylhexyl Phthalate promotes the reaction [[the compound co-treated with Dietary Fats co-treated with Dietary Sugars] results in decreased expression of GABRR1 mRNA] (PMID 32303808)
- [the compound co-treated with Dietary Fats co-treated with Dietary Sugars] results in decreased expression of GABRR1 mRNA (PMID 32303808)
- [the compound co-treated with Dietary Fats] results in increased expression of GADD45B mRNA (PMID 29127188)
- [the compound co-treated with Diethylhexyl Phthalate] results in decreased expression of GCG mRNA (PMID 31606821)
- [1-Deoxynojirimycin co-treated with Polysaccharides] inhibits the reaction [[Dietary Fats co-treated with the compound] results in decreased expression of GCK protein] (PMID 25446853)
- [Dietary Fats co-treated with the compound] results in decreased activity of GCK protein (PMID 27769711)
- [Dietary Fats co-treated with the compound] results in decreased expression of GCK mRNA (PMID 33359794)
- [Dietary Fats co-treated with the compound] results in decreased expression of GCK protein (PMID 25446853)
- ginsenoside Rh4 inhibits the reaction [[Dietary Fats co-treated with the compound] results in decreased expression of GCK mRNA] (PMID 33359794)
- [the compound co-treated with Dietary Fats co-treated with Diethylhexyl Phthalate] results in decreased expression of GCK protein (PMID 33484791)
- [the compound co-treated with Dietary Fats] results in decreased expression of GCK mRNA (PMID 26522834, 29127188)
- [the compound co-treated with Dietary Fats] results in decreased expression of GCK protein (PMID 33484791)
- [Dietary Fats co-treated with the compound] results in decreased expression of GCLC mRNA (PMID 33359794)
- ginsenoside Rh4 inhibits the reaction [[Dietary Fats co-treated with the compound] results in decreased expression of GCLC mRNA] (PMID 33359794)
- [Dietary Fats co-treated with the compound] results in decreased expression of GCLM mRNA (PMID 33359794)
- Acetylcysteine inhibits the reaction [the compound results in decreased expression of GFAP protein] (PMID 28499986)
- Physostigmine inhibits the reaction [the compound results in decreased expression of GFAP protein] (PMID 28499986)
- [the compound co-treated with Diethylhexyl Phthalate] results in decreased expression of GGT1 mRNA (PMID 31606821)
- [Dietary Fats co-treated with the compound] results in increased expression of GK mRNA (PMID 33812996)
- NUS1 protein inhibits the reaction [[Dietary Fats co-treated with the compound] results in increased expression of GK mRNA] (PMID 33812996)
- 2-amino-6-boronohexanoic acid inhibits the reaction [the compound results in increased expression of GLB1 protein] (PMID 29673160)
- [Dietary Fats co-treated with the compound] results in increased expression of GLB1 protein (PMID 38483099)
- [the compound co-treated with Dietary Fats co-treated with Diethylhexyl Phthalate] results in increased expression of GLIS1 mRNA (PMID 33484791)
- Diethylhexyl Phthalate inhibits the reaction [[the compound co-treated with Dietary Fats] results in decreased expression of GNGT1 mRNA] (PMID 33484791)
- [the compound co-treated with Dietary Fats] results in decreased expression of GNGT1 mRNA (PMID 33484791)
- aucubin inhibits the reaction [[the compound co-treated with Dietary Fats] results in increased secretion of GOT1 protein] (PMID 35961541)
- bergenin inhibits the reaction [[the compound co-treated with Dietary Fats] results in increased expression of GOT1 protein] (PMID 37482253)
- [Dietary Fats co-treated with the compound] results in increased expression of GOT1 protein (PMID 30129056)
- nuciferine inhibits the reaction [[Dietary Fats co-treated with the compound] results in increased expression of GOT1 protein] (PMID 30129056)
- [the compound co-treated with Dietary Fats] results in increased expression of GOT1 protein (PMID 37482253)
- [the compound co-treated with Dietary Fats] results in increased secretion of GOT1 protein (PMID 35961541)
- [the compound co-treated with Diethylhexyl Phthalate] results in decreased expression of GP2 mRNA (PMID 31606821)
- [the compound co-treated with Dietary Fats] results in increased expression of GPC1 mRNA (PMID 29127188)
- [Acrylamide co-treated with the compound] results in increased activity of GPT protein (PMID 34896238)
- aucubin inhibits the reaction [[the compound co-treated with Dietary Fats] results in increased secretion of GPT protein] (PMID 35961541)
- bergenin inhibits the reaction [[the compound co-treated with Dietary Fats] results in increased expression of GPT protein] (PMID 37482253)
- [Dietary Fats co-treated with the compound] results in increased expression of GPT protein (PMID 30129056)
- [Dietary Sugars co-treated with Dietary Fats co-treated with the compound] results in increased expression of GPT protein (PMID 31743741)
- Metformin inhibits the reaction [[Dietary Sugars co-treated with Dietary Fats co-treated with the compound] results in increased expression of GPT protein] (PMID 31743741)
- nuciferine inhibits the reaction [[Dietary Fats co-treated with the compound] results in increased expression of GPT protein] (PMID 30129056)
- [omaveloxolone analog co-treated with the compound co-treated with Dietary Fats] results in increased expression of GPT protein (PMID 32410268)
- perilla seed oil inhibits the reaction [[Dietary Sugars co-treated with Dietary Fats co-treated with the compound] results in increased expression of GPT protein] (PMID 31743741)
- [the compound co-treated with Dietary Fats] results in increased expression of GPT protein (PMID 37482253)
- [the compound co-treated with Dietary Fats] results in increased secretion of GPT protein (PMID 35961541)
- bergenin inhibits the reaction [[the compound co-treated with Dietary Fats] results in decreased expression of GPX1 protein] (PMID 37482253)
- [Dietary Fats co-treated with the compound] results in decreased expression of GPX1 mRNA (PMID 33359794)
- ginsenoside Rh4 inhibits the reaction [[Dietary Fats co-treated with the compound] results in decreased expression of GPX1 mRNA] (PMID 33359794)
- Sodium Selenite inhibits the reaction [the compound results in decreased activity of GPX1 protein] (PMID 18789669)
- Sodium Selenite inhibits the reaction [the compound results in decreased expression of GPX1 mRNA] (PMID 18789669)
- [the compound co-treated with Dietary Fats] results in decreased expression of GPX1 protein (PMID 37482253)
- [the compound co-treated with Diethylhexyl Phthalate] results in increased expression of GPX2 mRNA (PMID 31606821)
- [Dietary Fats co-treated with the compound] results in decreased expression of GPX4 mRNA (PMID 33359794)
- ginsenoside Rh4 inhibits the reaction [[Dietary Fats co-treated with the compound] results in decreased expression of GPX4 mRNA] (PMID 33359794)
- Resveratrol inhibits the reaction [the compound results in decreased expression of GPX4 protein] (PMID 39719253)
- SIRT1 protein promotes the reaction [Resveratrol inhibits the reaction [the compound results in decreased expression of GPX4 protein]] (PMID 39719253)
- [the compound co-treated with Dietary Fats co-treated with Diethylhexyl Phthalate] results in increased expression of GRAMD2A mRNA (PMID 33484791)
- [Dietary Fats co-treated with the compound] results in increased expression of GSDMD mRNA (PMID 37473909)
- [Dietary Fats co-treated with the compound] results in increased expression of GSDMD protein (PMID 37473909)
- GSDMD protein affects the reaction [the compound results in increased expression of IL18 protein] (PMID 34212273)
- GSDMD protein affects the reaction [the compound results in increased expression of IL1B protein] (PMID 34212273)
- GSDMD protein affects the susceptibility to the compound (PMID 34212273)
- Hirudins inhibits the reaction [the compound results in increased expression of and results in increased cleavage of GSDMD protein] (PMID 34212273)
- Hirudins inhibits the reaction [the compound results in increased expression of GSDMD mRNA] (PMID 34212273)
- loganin inhibits the reaction [[Dietary Fats co-treated with the compound] results in increased expression of GSDMD mRNA] (PMID 37473909)
- loganin inhibits the reaction [[Dietary Fats co-treated with the compound] results in increased expression of GSDMD protein] (PMID 37473909)
- [the compound co-treated with sodium arsenite] results in increased expression of and results in increased cleavage of GSDMD protein (PMID 39675543)
- the compound results in increased expression of and results in increased cleavage of GSDMD protein (PMID 34212273)
- 5-Methoxypsoralen inhibits the reaction [the compound results in decreased phosphorylation of GSK3B protein] (PMID 34428446)
- [Dietary Fats co-treated with the compound] results in decreased phosphorylation of GSK3B protein (PMID 33812996)
- Diethylhexyl Phthalate promotes the reaction [[the compound co-treated with Dietary Fats] results in decreased phosphorylation of GSK3B protein] (PMID 33484791)
- Diethylhexyl Phthalate promotes the reaction [the compound results in decreased phosphorylation of GSK3B protein] (PMID 31606821)
- Metformin inhibits the reaction [the compound results in decreased phosphorylation of GSK3B protein] (PMID 34649470)
- NUS1 protein inhibits the reaction [[Dietary Fats co-treated with the compound] results in decreased phosphorylation of GSK3B protein] (PMID 33812996)
- phillyrin inhibits the reaction [the compound results in decreased phosphorylation of GSK3B protein] (PMID 34649470)
- [the compound co-treated with Dietary Fats] results in decreased phosphorylation of GSK3B protein (PMID 33484791)
- Tadalafil inhibits the reaction [the compound results in decreased phosphorylation of GSK3B protein] (PMID 34428446)
- Diethylhexyl Phthalate inhibits the reaction [[the compound co-treated with Dietary Fats] results in decreased expression of GSPT2 mRNA] (PMID 33484791)
- [the compound co-treated with Dietary Fats] results in decreased expression of GSPT2 mRNA (PMID 33484791)
- [the compound co-treated with Dietary Fats co-treated with Diethylhexyl Phthalate] results in decreased expression of H2BC14 mRNA (PMID 33484791)
- [the compound co-treated with Dietary Fats co-treated with Diethylhexyl Phthalate] results in decreased expression of H2BC3 mRNA (PMID 33484791)
- Diethylhexyl Phthalate inhibits the reaction [[the compound co-treated with Dietary Fats] results in increased expression of H3C2 mRNA] (PMID 33484791)
- [the compound co-treated with Dietary Fats] results in increased expression of H3C2 mRNA (PMID 33484791)
- [the compound co-treated with Dietary Fats co-treated with Diethylhexyl Phthalate] results in increased expression of HAPLN1 mRNA (PMID 33484791)
- HDAC3 protein affects the reaction [[the compound co-treated with Dietary Fats] results in decreased expression of MIR10A mRNA] (PMID 27292126)
- [the compound co-treated with Dietary Fats] results in increased expression of HDAC3 protein (PMID 27292126)
- [Diethylhexyl Phthalate co-treated with the compound co-treated with Dietary Fats] results in decreased expression of HESX1 mRNA (PMID 33484791)
- Diethylhexyl Phthalate inhibits the reaction [[the compound co-treated with Dietary Fats] results in increased expression of HESX1 mRNA] (PMID 33484791)
- [the compound co-treated with Dietary Fats] results in increased expression of HESX1 mRNA (PMID 33484791)
- manganese(III)-tetrakis(4-benzoic acid)porphyrin inhibits the reaction [the compound results in increased expression of HMGB1 mRNA] (PMID 19833897)
- Resveratrol inhibits the reaction [the compound results in increased expression of and results in increased acetylation of HMGB1 protein] (PMID 39719253)
- SIRT1 protein promotes the reaction [Resveratrol inhibits the reaction [the compound results in increased expression of and results in increased acetylation of HMGB1 protein]] (PMID 39719253)
- the compound results in increased expression of and results in increased acetylation of HMGB1 protein (PMID 39719253)
- Acrylamide inhibits the reaction [the compound results in increased expression of HMGCR mRNA] (PMID 34896238)
- [Dietary Fats co-treated with the compound] results in decreased expression of HMOX1 mRNA (PMID 33359794)
- ginsenoside Rg3 inhibits the reaction [[the compound co-treated with Dietary Fats] results in decreased expression of HMOX1 protein] (PMID 39579577)
- ginsenoside Rh4 inhibits the reaction [[Dietary Fats co-treated with the compound] results in decreased expression of HMOX1 mRNA] (PMID 33359794)
- scutellarin inhibits the reaction [[the compound co-treated with Dietary Fats] results in decreased expression of HMOX1 mRNA] (PMID 34610774)
- [the compound co-treated with Dietary Fats] results in decreased expression of HMOX1 mRNA (PMID 34610774)
- [the compound co-treated with Dietary Fats] results in decreased expression of HMOX1 protein (PMID 39579577)
- [the compound co-treated with sulforaphane] results in increased expression of HMOX1 (PMID 22023613)
- sulforaphane inhibits the reaction [the compound results in decreased expression of HMOX1 mRNA] (PMID 24967692)
- sulforaphane inhibits the reaction [the compound results in decreased expression of HMOX1 protein] (PMID 24967692)
- cobaltiprotoporphyrin inhibits the reaction [HMOX2 gene mutant form results in increased susceptibility to the compound] (PMID 16524951)
- HMOX2 gene mutant form results in increased susceptibility to the compound (PMID 16524951)
- tin mesoporphyrin promotes the reaction [HMOX2 gene mutant form results in increased susceptibility to the compound] (PMID 16524951)
- Acrylamide inhibits the reaction [the compound results in increased expression of HNF4A mRNA] (PMID 34896238)
- Diethylhexyl Phthalate inhibits the reaction [[the compound co-treated with Dietary Fats] results in increased expression of HP mRNA] (PMID 33484791)
- [the compound co-treated with Dietary Fats] results in increased expression of HP mRNA (PMID 33484791)
- [the compound co-treated with Dietary Fats] results in decreased expression of HSD3B5 mRNA (PMID 29127188)
- [the compound co-treated with Dietary Fats] results in decreased expression of HSD3B6 mRNA (PMID 29127188)
- [the compound co-treated with Dietary Fats] results in increased expression of HSP90B1 mRNA (PMID 26522834)
- [Dietary Fats co-treated with the compound] results in increased expression of HSPA5 mRNA (PMID 33812996)
- [Dietary Fats co-treated with the compound] results in increased expression of HSPA5 protein (PMID 33812996)
- ginsenoside Rg3 inhibits the reaction [[the compound co-treated with Dietary Fats] results in increased expression of HSPA5 protein] (PMID 39579577)
- [Huang Qi co-treated with Coptidis rhizoma extract co-treated with Aconitic Acid co-treated with Centella asiatica extract] inhibits the reaction [[the compound co-treated with NG-Nitroarginine Methyl Ester] results in increased expression of HSPA5 mRNA] (PMID 38282657)
- NUS1 protein inhibits the reaction [[Dietary Fats co-treated with the compound] results in increased expression of HSPA5 mRNA] (PMID 33812996)
- NUS1 protein inhibits the reaction [[Dietary Fats co-treated with the compound] results in increased expression of HSPA5 protein] (PMID 33812996)
- [the compound co-treated with Dietary Fats] results in increased expression of HSPA5 protein (PMID 26522834, 39579577)
- [the compound co-treated with NG-Nitroarginine Methyl Ester] results in increased expression of HSPA5 mRNA (PMID 38282657)
- sulforaphane inhibits the reaction [the compound results in increased expression of HSPA5 protein] (PMID 24967692)
- [the compound co-treated with Dietary Fats co-treated with Diethylhexyl Phthalate] results in increased expression of HTR2C mRNA (PMID 33484791)
- [octylphenol co-treated with the compound] results in decreased expression of IAPP mRNA (PMID 29935216)
- [the compound co-treated with Diethylhexyl Phthalate] results in decreased expression of IAPP mRNA (PMID 31606821)
- the compound inhibits the reaction [Ethinyl Estradiol results in decreased expression of IAPP mRNA] (PMID 29935216)
- AM6545 inhibits the reaction [the compound results in increased expression of ICAM1 mRNA] (PMID 30184259)
- AM6545 inhibits the reaction [the compound results in increased expression of ICAM1 protein] (PMID 30184259)
- AM6545 promotes the reaction [Perindopril inhibits the reaction [the compound results in increased expression of ICAM1 mRNA]] (PMID 30184259)
- AM6545 promotes the reaction [Perindopril inhibits the reaction [the compound results in increased expression of ICAM1 protein]] (PMID 30184259)
- Clodronic Acid inhibits the reaction [the compound results in increased expression of ICAM1 protein] (PMID 15892581)
- Curcumin analog inhibits the reaction [the compound results in increased expression of ICAM1 mRNA] (PMID 28700904)
- Curcumin inhibits the reaction [the compound results in increased expression of ICAM1 mRNA] (PMID 28700904)
- dehydroxymethylepoxyquinomicin inhibits the reaction [the compound results in increased expression of ICAM1 mRNA] (PMID 17724226)
- dehydroxymethylepoxyquinomicin inhibits the reaction [the compound results in increased expression of ICAM1 protein] (PMID 17724226)
- Perindopril inhibits the reaction [the compound results in increased expression of ICAM1 mRNA] (PMID 30184259)
- Perindopril inhibits the reaction [the compound results in increased expression of ICAM1 protein] (PMID 30184259)
- Perindopril promotes the reaction [AM6545 inhibits the reaction [the compound results in increased expression of ICAM1 mRNA]] (PMID 30184259)
- Perindopril promotes the reaction [AM6545 inhibits the reaction [the compound results in increased expression of ICAM1 protein]] (PMID 30184259)
- Resveratrol inhibits the reaction [the compound results in increased expression of ICAM1 protein] (PMID 22058332)
- sulforaphane inhibits the reaction [the compound results in increased expression of ICAM1 protein] (PMID 24967692)
- Telmisartan inhibits the reaction [the compound results in increased expression of ICAM1 mRNA] (PMID 17724226)
- Valsartan inhibits the reaction [the compound results in increased expression of ICAM1 mRNA] (PMID 17724226)
- [the compound co-treated with Diethylhexyl Phthalate] results in increased expression of IFI27L2B mRNA (PMID 31606821)
- Clodronic Acid inhibits the reaction [the compound results in increased expression of IFNG protein] (PMID 15892581)
- Dronabinol inhibits the reaction [the compound results in increased expression of IFNG mRNA] (PMID 11357882)
- S-Nitroso-N-Acetylpenicillamine inhibits the reaction [the compound results in increased expression of IFNG protein] (PMID 15892581)
- Sodium Selenite inhibits the reaction [the compound results in increased expression of IFNG mRNA] (PMID 18789669)
- [the compound co-treated with Dietary Fats co-treated with Diethylhexyl Phthalate] results in decreased expression of IGDCC4 mRNA (PMID 33484791)
- [Dietary Fats co-treated with the compound] results in increased expression of IGF1 mRNA (PMID 33359794)
- ginsenoside Rh4 inhibits the reaction [[Dietary Fats co-treated with the compound] results in increased expression of IGF1 mRNA] (PMID 33359794)
- IGF1 protein inhibits the reaction [the compound results in increased expression of TRP53 protein] (PMID 11375343)
- Metformin inhibits the reaction [the compound results in decreased expression of IGF1 protein] (PMID 23927877)
- puerarin inhibits the reaction [the compound results in decreased expression of IGF1 protein] (PMID 23927877)
- 2-amino-6-boronohexanoic acid inhibits the reaction [the compound results in increased expression of IGFBP3 mRNA] (PMID 29673160)
- [the compound co-treated with Diethylhexyl Phthalate] results in decreased expression of IGSF23 mRNA (PMID 31606821)
- scutellarin inhibits the reaction [[the compound co-treated with Dietary Fats] results in decreased expression of IKBKB protein] (PMID 34610774)
- [the compound co-treated with Dietary Fats] results in decreased expression of IKBKB protein (PMID 34610774)
- 2,5-dihydroxybenzoic acid inhibits the reaction [[the compound co-treated with Niacinamide] results in decreased expression of IL10 mRNA] (PMID 37120126)
- 2,5-dihydroxybenzoic acid inhibits the reaction [[the compound co-treated with Niacinamide] results in decreased expression of IL10 protein] (PMID 37120126)
- Chlorpyrifos inhibits the reaction [the compound results in increased expression of IL10 mRNA] (PMID 33524429)
- Metformin inhibits the reaction [[the compound co-treated with Niacinamide] results in decreased expression of IL10 mRNA] (PMID 37120126)
- Metformin inhibits the reaction [[the compound co-treated with Niacinamide] results in decreased expression of IL10 protein] (PMID 37120126)
- [the compound co-treated with Niacinamide] results in decreased expression of IL10 mRNA (PMID 37120126)
- [the compound co-treated with Niacinamide] results in decreased expression of IL10 protein (PMID 37120126)
- Dronabinol inhibits the reaction [the compound results in increased expression of IL12B mRNA] (PMID 11357882)
- aucubin inhibits the reaction [[the compound co-treated with Dietary Fats] results in increased expression of IL18 protein] (PMID 35961541)
- [Dietary Fats co-treated with the compound] results in increased expression of and results in increased secretion of IL18 protein (PMID 37473909)
- [Dietary Fats co-treated with the compound] results in increased expression of IL18 mRNA (PMID 37473909)
- Hirudins inhibits the reaction [the compound results in increased expression of IL18 protein] (PMID 34212273)
- loganin inhibits the reaction [[Dietary Fats co-treated with the compound] results in increased expression of and results in increased secretion of IL18 protein] (PMID 37473909)
- loganin inhibits the reaction [[Dietary Fats co-treated with the compound] results in increased expression of IL18 mRNA] (PMID 37473909)
- [the compound co-treated with Dietary Fats] results in increased expression of IL18 mRNA (PMID 35961541)
- [the compound co-treated with Dietary Fats] results in increased expression of IL18 protein (PMID 35961541)
- [the compound co-treated with sodium arsenite] results in increased expression of IL18 protein (PMID 39675543)
- [the compound co-treated with bisphenol A] results in increased expression of IL1A mRNA (PMID 24781736)
- [the compound co-treated with Ethinyl Estradiol] results in increased expression of IL1A mRNA (PMID 24781736)
- [the compound co-treated with octylphenol] results in increased expression of IL1A mRNA (PMID 24781736)
- Acrylamide inhibits the reaction [the compound results in increased expression of IL1B mRNA] (PMID 34896238)
- Alendronate inhibits the reaction [the compound results in increased expression of IL1B protein] (PMID 30481507)
- Ascorbic Acid inhibits the reaction [the compound results in increased expression of IL1B protein] (PMID 28259689)
- asiatic acid inhibits the reaction [the compound results in increased expression of IL1B protein] (PMID 30802477)
- asiatic acid promotes the reaction [Carnosine inhibits the reaction [the compound results in increased expression of IL1B protein]] (PMID 30802477)
- aucubin inhibits the reaction [[the compound co-treated with Dietary Fats] results in increased expression of IL1B mRNA] (PMID 35961541)
- aucubin inhibits the reaction [[the compound co-treated with Dietary Fats] results in increased expression of IL1B protein] (PMID 35961541)

Compound: Streptozocin (MeSH D013311)
